iECW_1372: Transport
Organism: Escherichia coli W
15 reactions and 13 genes.

1. Octadecenoate transport via proton symport
   H+ [periplasm] + Octadecenoate (n-C18:1) [periplasm] → H+ [cytosol] + Octadecenoate (n-C18:1) [cytosol]
   Genes: vacJ [ECW_m2534]
   MetaNetX MNXR102143

2. Glycine betaine transport via proton symport (periplasm)
   Glycine betaine [periplasm] + H+ [periplasm] ⇌ Glycine betaine [cytosol] + H+ [cytosol]
   Genes: ybbC [ECW_m0571]
   MetaNetX MNXR100315

3. Tetradecanoate transport via proton symport
   H+ [periplasm] + Tetradecanoate (n-C14:0) [periplasm] → H+ [cytosol] + Tetradecanoate (n-C14:0) [cytosol]
   Genes: wcaB [ECW_m2215]
   MetaNetX MNXR104971

4. Hexadecanoate transport via proton symport
   H+ [periplasm] + Hexadecanoate (n-C16:0) [periplasm] → H+ [cytosol] + Hexadecanoate (n-C16:0) [cytosol]
   Genes: wzb [ECW_m2218]
   MetaNetX MNXR100583

5. Dodecanoate transport via proton symport
   Dodecanoate (n-C12:0) [periplasm] + H+ [periplasm] → Dodecanoate (n-C12:0) [cytosol] + H+ [cytosol]
   Genes: wcaB [ECW_m2215]
   MetaNetX MNXR97210

6. Myo-inositol transport
   H+ [periplasm] + Myo-Inositol [periplasm] → H+ [cytosol] + Myo-Inositol [cytosol]
   MetaNetX MNXR100841

7. Inositol transport in via proton symport
   H+ [extracellular space] + Myo-Inositol [extracellular space] ⇌ H+ [cytosol] + Myo-Inositol [cytosol]
   MetaNetX MNXR100841

8. 1-deoxy-d-xyluose transport
   1-deoxy-D-xylulose [extracellular space] ⇌ 1-deoxy-D-xylulose [periplasm]
   Genes: ariR [ECW_m1249] or mak [ECW_m0464]
   Rhea 28449, 28448; MetaNetX MNXR97833

9. Chitobiose transport via PTS
   Chitobiose [periplasm] + Phosphoenolpyruvate [cytosol] → Chitobiose-6-phosphate [cytosol] + Pyruvate [cytosol]
   Genes: cydC [ECW_m0996] and infA [ECW_m0994] and aat [ECW_m0995] and fliN [ECW_m2121] and fliM [ECW_m2120]
   MetaNetX MNXR96715 Closed in the default model.

10. 4-hydroxy-L-threonine transport
   4-Hydroxy-L-threonine [extracellular space] ⇌ 4-Hydroxy-L-threonine [periplasm]
   Genes: ariR [ECW_m1249] or mak [ECW_m0464]
   MetaNetX MNXR95025

11. Tricarballylate transport into periplasm
   Tricarballylate [extracellular space] → Tricarballylate [periplasm]
   MetaNetX MNXR104738

12. Nicotinamide riboside transport
   N Ribosylnicotinamide [periplasm] → N Ribosylnicotinamide [cytosol]
   Genes: yqeH [ECW_m3091]
   Rhea 33166, 33165; MetaNetX MNXR104059

13. L-leucine transport in via sodium symport
   L-Leucine [periplasm] + Sodium [periplasm] ⇌ L-Leucine [cytosol] + Sodium [cytosol]
   Genes: ymdE [ECW_m1138]
   Rhea 29264, 29263; MetaNetX MNXR101056

14. Octadecanoate transport via proton symport
   H+ [periplasm] + Octadecanoate (n-C18:0) [periplasm] → H+ [cytosol] + Octadecanoate (n-C18:0) [cytosol]
   Genes: vacJ [ECW_m2534]
   MetaNetX MNXR102142

15. L-gulonate transport
   L-gulonate [extracellular space] ⇌ L-gulonate [periplasm]
   Genes: ariR [ECW_m1249] or mak [ECW_m0464]
   MetaNetX MNXR100474